3-[(1S)-cyclohex-3-en-1-yl)]-2-oxopropanoate (cpd23532) in ModelSEED biochemistry

formula C9H11O3, charge -1, mass 168.0; SMILES O=C([O-])C(=O)C[C@H]1C=CCCC1; InChIKey USBNKSOGWINKLJ-ZETCQYMHSA-M

MetaCyc CPD-12683

Formed in:
- 3-(cyclohexa-1,3-dien-1-yl)-2-oxopropanoate + Donor-H2 <=> Acceptor + 3-[(1S)-cyclohex-3-en-1-yl)]-2-oxopropanoate (rxn22080)
Consumed in:
- H+ + Aminated-Amine-Donors + 3-[(1S)-cyclohex-3-en-1-yl)]-2-oxopropanoate <=> L-3-cyclohex-2'-enylalanine + Deaminated-Amine-Donors (rxn22081, EC 2.6.1.-)